MNXR142710: Cardiolipin synthase

Reaction: 2 Phosphatidylglycerol B subtils (MNXM163555) = Cardiolipin B subtilis (MNXM164662) + 100 glycerol (MNXM89612)
Not balanced or not checked.

The same reaction in each source database:
- BiGG CLPNS2_BS (Cardiolipin synthase): Glycerol + 0.01 Cardiolipin  B subtilis  C7172H13744O1700P200 = 0.02 Phosphatidylglycerol  B subtils  C3736H7272O1000P100
